oxdC to rsiO operon
Bacillus subtilis 168, SubtiWiki

Genes in order:
1. oxdC (BSU_33240): oxalate decarboxylase
2. rsiO (BSU_33250): anti-Sig(SigO-RsoA)

Sigma factor: rsoA, sigO
